C1c-C5a:*-*:C1y+C8y+O1a-C1y+C8y+O5a
KEGG reaction class RC02145 (atom-type changes at the reaction centre, the different atoms and the matched atoms)

## Substrate-product pairs
Quinidine / Quinidinone
Cinchonine / Cinchoninone
Cinchonidine / Cinchonidinone

## Reactions
Cinchoninone + NADPH + H+ <=> Cinchonine + NADP+ (R08492)
Quinidinone + NADPH + H+ <=> Quinidine + NADP+ (R08494)
Cinchonidinone + NADPH + H+ <=> Cinchonidine + NADP+ (R08563)

## Pathways
Biosynthesis of various alkaloids (rn00996)
